NOD2 receptor signaling pathway
Current advances on RIPK2 and its inhibitors in pathological processes: a comprehensive review. Shanshan Shen, et al. Front Mol Neurosci. 2025;18(NA). PMC12095162, F3

NOD2 receptor signaling pathway. The receptor NOD2, which detect bacterial components, play a critical role in inflammatory signaling by driving the ubiquitination of RIPK2. Upon ligand engagement, RIPK2 is recruited through CARD-CARD domain interactions, leading to its ubiquitination facilitated by E3 ubiquitin ligases. These ligases generate K63-, K27- and M1-linked ubiquitin chains. The chains are then recognized by kinase complexes that are dependent on ubiquitin, specifically the TAK1-TAB complex and the IKKα/β-NEMO complex. Activation of TAK1 triggers MAP kinase signaling cascades, while IKK phosphorylates the NF-κB inhibitor IκB, marking it for ubiquitination (via K48-Ub chains) and subsequent degradation by the proteasome. This process culminates in the nuclear translocation of the transcription factor NF-κB, which, together with AP-1, drives the expression of genes that orchestrate inflammatory and immune responses, including those encoding pro-inflammatory cytokines and chemokines

Candidate Homo sapiens genes, from OCR of the figure and alias matching: TAB1, TAB3, TAB2, RIPK2, NOD2
